A hypothetical model for the proposed signaling network involved in E2-BSA-induced ESC migration
Rapid Actions of Plasma Membrane Estrogen Receptors Regulate Motility of Mouse Embryonic Stem Cells through a Profilin-1/Cofilin-1-Directed Kinase Signaling Pathway. Seung Pil Yun, et al. Mol Endocrinol.  August 1, 2012;26(8):1291-1303. PMC5416980, F7

A hypothetical model for the proposed signaling network involved in E2-BSA-induced ESC migration. E2-BSA increases FAK activity as well as EGFR phosphorylation via c-Src. Membrane ER-dependent FAK and EGFR-dependent N-WASP/cdc42/TOCA-1 signaling pathways stimulated profilin-1 expression and cofilin-1 phosphorylation, which increased F-actin expression levels. E2-BSA is estradiol-6-O-carboxymethyloxime-BSA.
